# exodeoxyribonuclease (phage SP3-induced)
EC 3.1.11.4
Class: Hydrolases > Acting on ester bonds > Exodeoxyribonucleases producing 5'-phosphomonoesters
Also called: phage SP3 DNase; DNA 5'-dinucleotidohydrolase; deoxyribonucleate 5'-dinucleotidase; deoxyribonucleic 5'-dinucleotidohydrolase; bacteriophage SP3 deoxyribonuclease; deoxyribonucleate 5'-dinucleotidase

## Reaction
- Exonucleolytic cleavage in the 5'- to 3'-direction to yield nucleoside 5'-phosphates

## Comment
- Preference for single-stranded DNA.

## History
- EC 3.1.11.4 created 1972 as EC 3.1.4.31, transferred 1978 to EC 3.1.11.4

## References
- Trilling DM and Aposhian HV. Sequential cleavage of dinucleotides from DNA by phage Sp3 DNAse. Proc Natl Acad Sci U S A 60:214-21 (1968) PMID:4968633
